Organism: Mus musculus

Receptors in cell-cell communication lists:
Prlr (Prolactin receptor): listed by CellTalkDB; PMID 28245452

Ligand: Prl2c3
Protein name: Prolactin-2C3